Mmp10 (MGI:MGI:97007)
GO-CAM causal activity model. Organism: Mus musculus.

Annotated activities:
- Mmp10 acts causally upstream of or within regulation of cell migration [PMID 11869290]